Mass spectrometry‐based proteomics analysis of human globus pallidus from progressive supranuclear palsy patients discovers multiple disease pathways
Mass spectrometry‐based proteomics analysis of human globus pallidus from progressive supranuclear palsy patients discovers multiple disease pathways. Yura Jang, et al. Clin Transl Med. 2022 Nov;12(11):e1076. PMC9647849, F4

Parkinson's disease pathway map identified by the gene set enrichment analysis. The Parkinson's disease pathway map was selected by gene set enrichment analysis with differentially expressed proteins in the comparison between (A) PSP and HC and between (B) PSP and PD using the KEGG pathway database. The differentially expressed proteins identified in this study are coloured in magenta.

Text mining of the figure suggests these Homo sapiens genes: ABO, SPN, GAL, SNCA, CAT, MCU, BAX
Text mining of the figure suggests these Mus musculus genes: ac, Abo, Spn, Gal, pr, us, Snca, Cat, Mcu, Bax, ba, Ty
